Reaction class: C5a-C7a:N1b+*-*+O7a:N1a+O5a-N1a+O6a
KEGG reaction class RC02850 (atom-type changes at the reaction centre, the different atoms and the matched atoms)

## Substrate-product pairs
  Carbamoyl phosphate / N-Carbamoyl-L-aspartate
  Carbamoyl phosphate / Oxalureate

## Reactions
  Carbamoyl phosphate + L-Aspartate <=> Orthophosphate + N-Carbamoyl-L-aspartate (R01397)
  Carbamoyl phosphate + Oxamate <=> Orthophosphate + Oxalureate (R02937)

## Pathways
  Purine metabolism (rn00230)
  Pyrimidine metabolism (rn00240)
  Metabolic pathways (rn01100)
  Microbial metabolism in diverse environments (rn01120)
  Biosynthesis of cofactors (rn01240)

## Orthologs
  aspartate carbamoyltransferase [EC:2.1.3.2] (K00608)
  aspartate carbamoyltransferase catalytic subunit [EC:2.1.3.2] (K00609)
  aspartate carbamoyltransferase regulatory subunit (K00610)
  carbamoyl-phosphate synthase / aspartate carbamoyltransferase / dihydroorotase [EC:6.3.5.5 2.1.3.2 3.5.2.3] (K11540)
  carbamoyl-phosphate synthase / aspartate carbamoyltransferase [EC:6.3.5.5 2.1.3.2] (K11541)
  oxamate carbamoyltransferase [EC:2.1.3.5] (K22601)
